N(alpha)-methyl-L-histidine + S-adenosyl-L-methionine = N(alpha),N(alpha)-dimethyl-L-histidine + S-adenosyl-L-homocysteine + H(+)
Rhea reaction RHEA:38479

Left side:
- N(alpha)-methyl-L-histidine [Nα-methyl-L-histidine zwitterion]: CHEBI:75895; formula C7H11N3O2, charge 0; SMILES C[NH2+][C@@H](Cc1c[nH]cn1)C(=O)[O-]
- S-adenosyl-L-methionine [S-adenosyl-L-methionine zwitterion]: CHEBI:59789; formula C15H23N6O5S, charge 1; SMILES C[S+](CC[C@H]([NH3+])C(=O)[O-])C[C@H]1O[C@@H](n2cnc3c(N)ncnc32)[C@H](O)[C@@H]1O
Right side:
- N(alpha),N(alpha)-dimethyl-L-histidine [Nα,Nα-dimethyl-L-histidine zwitterion]: CHEBI:57610; formula C8H13N3O2, charge 0; SMILES C[NH+](C)[C@@H](Cc1c[nH]cn1)C(=O)[O-]
- S-adenosyl-L-homocysteine [S-adenosyl-L-homocysteine zwitterion]: CHEBI:57856; formula C14H20N6O5S, charge 0; SMILES Nc1ncnc2c1ncn2[C@@H]1O[C@H](CSCC[C@H]([NH3+])C(=O)[O-])[C@@H](O)[C@H]1O
- H(+) [hydron]: CHEBI:15378; formula H, charge 1; SMILES [H+]
Reaction SMILES (left to right): C[NH2+][C@@H](CC1=CNC=N1)C(=O)[O-].C[S+](CC[C@H]([NH3+])C(=O)[O-])C[C@H]1O[C@@H](N2C=NC3=C2N=CN=C3N)[C@H](O)[C@@H]1O>>C[NH+](C)[C@@H](CC1=CNC=N1)C(=O)[O-].NC1=NC=NC2=C1N=CN2[C@@H]1O[C@H](CSCC[C@H]([NH3+])C(=O)[O-])[C@@H](O)[C@H]1O.[H+]
Status: approved, chemically balanced.
Gene Ontology function: GO:0052706 L-histidine N(alpha)-methyltransferase activity
Cross-references: MetaCyc RXN-14437; KEGG R10524
Comment: RHEA:38479 part of RHEA:38471.

Literature: PMID:25404173, PMID:5484456, PMID:20420449
